microRNA: hsa-miR-3614-3p
Species: Homo sapiens
Database: DIANA-TarBase

Experimentally supported targets (9):
RAPGEF6, BRD2, MDC1, PPP6C, H3C10, FAM120C, TM9SF3, HTR6, TBC1D29P
